Drug: Ethyl linoleate (JAN)
KEGG drug D01590

[Properties]
* Formula: C20H36O2
* Exact mass: 308.2715
* Mol weight: 308.4986

[Efficacy]
* Pharmaceutic aid (emollient)

[Cross-references]
* CAS: 544-35-4
* PubChem: 7848653
* ChEBI: 31572
* LigandBox: D01590
* NIKKAJI: J6.415G
